increased，Vascular endothelial dysfunction leads to Vascular barrier disruption
Key event relationship 3027, AOP-Wiki
Upstream event: increased，Vascular endothelial dysfunction
Downstream event: Vascular barrier disruption

Part of:
- The AOP framework on ROS-mediated oxidative stress induced vascular disrupting effects (AOP 511)